EC 3.1.1.47: 1-alkyl-2-acetylglycerophosphocholine esterase (BRENDA) (part 2 of 6)
Reaction: 1-alkyl-2-acetyl-sn-glycero-3-phosphocholine + H2O = 1-alkyl-sn-glycero-3-phosphocholine + acetate
Substrates and products in Homo sapiens: substrate specificity of the enzyme forms and isoenzyme types, the isozyme Ib interacts with some plekstrin domains in vitro [Tjoelker 2000]; 2-hexadecyl-1-alkyl-sn-glycero-3-phosphocholine + H2O -> 1-hexadecyl-sn-glycero-3-phosphocholine + acetate (i.e. platelet-activation factor) [Yasuda 2001]; enzyme of sarcoma cell line inhibits neoangiogenesis and endothelial tubulogenesis in vitro, overview [Biancone 2003]; lipoprotein-associated enzyme does not hydrolyse native phospholipids [Caslake 2003]; 1-myristoyl-2-(4-nitrophenyl succinyl)phosphatidylcholine + H2O -> 1-myristoyl-phosphatidylcholine + 4-nitrophenyl succinate (artificial substrate; product: 4-nitrophenyl succinate spontaneously degrades and liberates 4-nitrophenol) [Serban 2002]; lipoprotein-associated phospholipase A2 activity [Tsimihodimos 2002]; 1-palmitoyl-2(5-oxovaleroyl)-sn-glycero-3-phosphocholine + H2O -> 1-palmitoyl-sn-glycero-3-phosphocholine + 5-oxopentanoate (plasma isozyme) [Karasawa 2003]; 1-palmitoyl-2-arachidonoyl-sn-glycero-3-phosphocholine + H2O -> 1-palmitoyl-sn-glycero-3-phosphocholine + arachidonate (plasma isozyme) [Karasawa 2003]; 1-palmitoyl-2-glutaroyl-sn-glycero-3-phosphocholine + H2O -> 1-palmitoyl-sn-glycero-3-phosphocholine + glutarate (plasma isozyme) [Karasawa 2003]; 2-acetyl-1-alkyl-sn-glycero-3-phosphocholine + H2O -> 1-alkyl-sn-glycero-3-phosphocholine + acetate (i.e. platelet-activation factor PAF, hydrolysis of the acetyl ester at the sn-2 position, conversion to the inactive lysoPAF; product: i.e. lysoPAF) [Karasawa 2003]; plasma isozyme and isozyme II shows also transacetylase activity, broad substrate specificity, plasma isozyme and isozyme II prefer PAF analogues with sn-2 propionyl and butyroyl moieties, while isozyme Ib hardly hydrolyzes these phospholipids, plasma isozyme hydrolyzes preferentially phosphatidylcholine with C9 acyl chain, activity is increased in the presence of an aldehyde group at the omega-end of the acyl chain [Karasawa 2003]; 1-palmitoyl-2-(5-oxovaleroyl)-sn-glycero-3-phosphocholine + H2O -> 5-oxopentanoate + 1-palmitoyl-sn-glycero-3-phosphocholine [Stafforini 2006]; F2-isoprostane-phosphocholine + H2O -> ? [Stafforini 2006]; phospholipids + H2O -> ? (hydrolyzes sn-2-ester bonds of fragmented or oxidized phospholipids) [Ishihara 2004]; 1-O-hexadecyl-2-acetyl-sn-glycero-3-phosphocholine + H2O -> 1-O-hexadecyl-sn-glycerol-3-phosphocholine + acetate [Rizos 2005]; lipoteichoic acid + H2O -> ? (PAF-AH removes one acyl chain at the sn-2 position of pneumococcal lipoteichoic acid and produces a monoacyl-LTA that is inactive against mouse cells) [Seo 2006]
Substrates and products in Homo sapiens: PAF-AH does not deacylate 1,2-dipalmitoyl-phosphatidylcholine (DPPC) or lipoprotein [Seo 2006]; Lp-PLA2 hydrolyzes oxidized phospholipids into oxidized fatty acids and lysophosphatidylcholine products [Lerman 2008]; Lp-PLA2 generates the proinflammatory mediators lysophosphatidylcholine and oxidized fatty acid [Anderson 2008]; Lp-PLA2 generates oxidized nonesterified fatty acids and lysophosphatidylcholine, both of which have demonstrated proinflammatory and proapoptotic activities [Rosenson 2008]; catalyzes the removal of the acyl group at the sn-2 position of platelet-activating factor and truncated phospholipids [Stafforini 2009]; 2-thio platelet-activating factor + H2O -> ? (substrate activity assay) [Gomes 2008]; recombinant PAFAH1B2, but not its family member plasma PAF acetylhydrolase, hydrolyzes acetylsalicylic acid to acetate and salicylate, activity of EC 3.1.1.55 [Zhou 2011]
Metals and ions in Homo sapiens: no stimulation by Ca2+ or Mg2+ [Stafforini 1993, Tjoelker 1995, Stafforini 1987]; enzyme from cerebrospinal fluid is Ca2+-independent [Moon 2003]; secretory isozyme is Ca2+-independent [Caslake 2003]; no requirement for Ca2+ [Pande 2011]
Activators (+) in Homo sapiens: dithiothreitol (1.3fold increase in activity, isozyme II from cerebrospinal fluid) [Moon 2003]; 3fold increase in activity in subjects with meningitis [Moon 2003]; dyslipidemia (induces an increase in total plasma enzyme activity and alters the enzyme distribution between proatherogenic apoB- and antiatherogenic apo L-containing lipoproteins by increasing the enzyme activity associated with apoB-containing lipoproteins, atorvastin and fenofibrate can restore the normal level by reduction of LDL amount) [Eisaf 2003]; corticoids (regulatory function on the enzyme form from HL-60 cells) [Tjoelker 2000]; GM-CSF (regulatory function on the enzyme form from monocyte-derived macrophages) [Tjoelker 2000]; M-CSF (regulatory function on the enzyme form from monocyte-derived macrophages) [Tjoelker 2000]; platelet-activating factor (regulatory function on the enzyme form from HepG2 cells and monocyte-derived macrophages, no effect on erythrocytes and erythrocyte isozyme) [Tjoelker 2000]; progestin (regulatory function on the enzyme form from HL-60 cells) [Tjoelker 2000]; the enzyme is associated with low-density lipoprotein LDL and high-density lipoprotein HDL particles [Tsimihodimos 2002]; dose-dependent induction of enzyme expression by pioglitazone [Sumita 2004]; membrane binding of HpPAF-AH increases the activity of enzyme, by interfacial activation. The lipid composition of membrane vesicles, by changing the physicochemical properties, differentially modulates the binding, partial membrane penetration and the activity of the enzyme, detailed overview [Pande 2011]
Inhibitors (-) in Homo sapiens: 5,5'-dithiobis(2-nitrobenzoate) [Stafforini 1993, Stafforini 1987]; diethyldicarbonate [Stafforini 1993]; dithioerythritol [Stafforini 1993]; NaF [Stafforini 1993, Zhou 2011]; p-bromophenacyl bromide [Stafforini 1993]; p-nitroguanidinobenzoate [Stafforini 1993]; diisopropylfluorophosphate (10 mM, 80% inhibition of seminal plasma enzyme) [Jarvi 1993]; phenylmethylsulfonyl fluoride (13 mM, 50% inhibition of seminal plasma enzyme) [Jarvi 1993]; CV 3988 [Tselepis 1995]; pefabloc [Tselepis 1995, Chen 2007]; diisopropylfluorophosphate [Tjoelker 1995]; 4-(phenylthio)-N-(4-phenyl-2-oxobutyl)azetidin-2-one [Tew 1998]; 1-O-alkyl-2-acetyl-sn-glycero-3-phosphodimethylethanolamine [Stafforini 1987]; 1-O-alkyl-2-acetyl-sn-glycero-3-phosphoethanolamine [Stafforini 1987]; 1-O-alkyl-2-acetyl-sn-glycero-3-phosphomonomethylethanolamine [Stafforini 1987]; iodoacetamide (17% inhibition at 5 mM) [Moon 2003]; no inhibition of the isozyme II from cerebrospinal fluid by NaF, Mg2+, Ca2+, and EDTA [Moon 2003]; p-bromophenacylbromide (60% inhibition at 5 mM, isozyme II from cerebrospinal fluid) [Moon 2003]; PMSF (80% inhibition at 5 mM, complete inhibition at 10 mM, isozyme II from cerebrospinal fluid) [Moon 2003]; 1-O-hexadecanoyl-sn-glycero-3-phosphocholine (competitive inhibition of acetylhydrolase activity) [Tsoukatos 2001]; 4-(2-aminoethyl)benzenesulfonyl fluoride (i.e. pefabloc, inhibits both acetylhydrolase and transacetylase activities completely at 0.05 mM for the native enzyme, and at 1 mM for the recombinant enzyme) [Tsoukatos 2001]; diisopropylfluorophosphate (inhibits both acetylhydrolase and transacetylase activities completely at 20 mM for the native and the recombinant enzyme) [Tsoukatos 2001]; atorvastatin (reduces LDL-associated enzyme activity by reduction of LDL amount, does not reduce enzyme secretion by macrophages) [Eisaf 2003]; fenofibrate (decreases total plasma and LDL_associated enzyme activity but does not influence HDL-associated enzyme activity) [Eisaf 2003]; corticoids (regulatory function on the enzyme form from HL-60 cells) [Tjoelker 2000]; IFN-gamma (regulatory function on the enzyme form from monocyte-derived macrophages) [Tjoelker 2000]; interleukin-1alpha (regulatory function on the enzyme form from decidual macrophages) [Tjoelker 2000]; interleukin-1beta (regulatory function on the enzyme form from decidual macrophages) [Tjoelker 2000]; interleukin-8 (regulatory function on the enzyme form from decidual and monocyte-derived macrophages) [Tjoelker 2000]
Inhibitors (-) in Homo sapiens: lipopolysaccharides (regulatory function on the enzyme form from decidual macrophages, monocyte-derived macrophages, and HL-60 cells) [Tjoelker 2000]; tumor growth factor-beta (regulatory function on the enzyme form from HL-60 cells) [Tjoelker 2000]; tumor necrosis factor-alpha (regulatory function on the enzyme form from decidual macrophages) [Tjoelker 2000]; diisopropylfluorophosphate (plasma isozyme containing the GXSXG motif) [Karasawa 2003]; methyl arachidonyl fluorophosphonate (potent inhibitor, IC50: 0.0003 mM, almost complete inhibition at 0.01 mM) [Vinson 2005]; 2-N-methylcarbamyl platelet-activating factor (weak inhibition) [Quistad 2005]; benzodioxaphosphorin 2-oxides (weak or no inhibition) [Quistad 2005]; chlorpyrifos oxon (ethyl- and methyl-derivative) [Quistad 2005]; diazoxon (weak inhibition) [Quistad 2005]; n-alkyl methylphosphonofluoridates (derivatives with chain length C13-C18 are highly potent in vitro inhibitors) [Quistad 2005]; Sulfonyl fluorides (weak inhibition) [Quistad 2005]; tribufos (inhibition at 0.1 mM) [Quistad 2005]; SB222657 [Davis 2007]; methyl arachidonyl fluorophosphonate [Chen 2007]; SB-677116 [Rosenson 2008]; paraoxon [Samanta 2008]; methoxy arachidonyl fluorophosphonate (type 1 PAF acetylhydrolase is irreversibly inhibited) [Zhou 2011]; platelet activating factor (competitive) [Zhou 2011]
Ki in Homo sapiens: 0.29 mM for platelet activating factor (recombinant catalytic subunit PAFAH1B2, pH 7.2, 37°C) [Zhou 2011]; 0.47 mM for platelet activating factor (native enzyme, pH 7.2, 37°C) [Zhou 2011]
IC50 in Homo sapiens: 0.0003 mM for 1-amino-4-[phenanthrene-9-yl-amino]-9,10-dioxo-9,10-dihydroanthracene-2-sulfonate (potent inhibitor, IC50: 0.0003 mM, almost complete inhibition at 0.01 mM) [Vinson 2005]
KM in Homo sapiens: 0.052 mM for 1-O-alkyl-2-acetyl-sn-glycero-3-phosphocholine (enzyme from vas deferens fluid) [Jarvi 1993]; 0.054 mM for 1-O-alkyl-2-acetyl-sn-glycero-3-phosphocholine (enzyme from seminal vesicle fluid) [Jarvi 1993]; 0.081 mM for 1-O-alkyl-2-acetyl-sn-glycero-3-phosphocholine (enzyme from prostatic fluid) [Jarvi 1993]; 0.175 mM for 1-O-alkyl-2-acetyl-sn-glycero-3-phosphocholine (enzyme from serum) [Jarvi 1993]; 0.392 mM for 1-O-alkyl-2-acetyl-sn-glycero-3-phosphocholine (enzyme from seminal plasma) [Jarvi 1993]; 0.0075 mM for 1-O-alkyl-2-acetyl-sn-glycero-3-phosphocholine (enzyme associated with VLDL + IDL) [Tselepis 1995]; 0.0084 mM for 1-O-alkyl-2-acetyl-sn-glycero-3-phosphocholine (enzyme associated with LDL-1 and LDL-2) [Tselepis 1995]; 0.0095 mM for 1-O-alkyl-2-acetyl-sn-glycero-3-phosphocholine (enzyme associated with LDL-3) [Tselepis 1995]; 0.0103 mM for 1-O-alkyl-2-acetyl-sn-glycero-3-phosphocholine (enzyme associated with LDL-4) [Tselepis 1995]; 0.0184 mM for 1-O-alkyl-2-acetyl-sn-glycero-3-phosphocholine (enzyme associated with HDL-3) [Tselepis 1995]; 0.0192 mM for 1-O-alkyl-2-acetyl-sn-glycero-3-phosphocholine (enzyme associated with HDL-2) [Tselepis 1995]; 0.0348 mM for 1-O-alkyl-2-acetyl-sn-glycero-3-phosphocholine (enzyme associated with VLDL-1) [Tselepis 1995]; 0.0897 mM for 1-O-alkyl-2-acetyl-sn-glycero-3-phosphocholine (enzyme associated with LDL-5) [Tselepis 1995]; 0.014 mM for 1-O-alkyl-2-acetyl-sn-glycero-3-phosphocholine [Stafforini 1987]; the recombinant enzyme shows allosteric kinetics in the transacetylation reaction [Tsoukatos 2001]; 0.005 mM for 2-acetyl-1-hexadecyl-sn-glycero-3-phosphocholine (below, plasma isozyme, pH 7.5, 22°C) [Min 2001]; 0.005 mM for 1,2-dioctanoyl-sn-glycerol (below, plasma isozyme, pH 7.5, 22°C) [Min 2001]; 0.005 mM for 2-acetyl-1-octadecyl-sn-glycero-3-phosphocholine (below, plasma isozyme, pH 7.5, 22°C) [Min 2001]; 0.005 mM for 1-acetyl-2-hexadecyl-sn-glycero-3-phosphocholine (below, plasma isozyme, pH 7.5, 22°C) [Min 2001]; 0.005 mM for didecanoyl-phosphocholine (below, plasma isozyme, pH 7.5, 22°C) [Min 2001]; 0.005 mM for 1,2-dioctanoylethyleneglycol (below, plasma isozyme, pH 7.5, 22°C) [Min 2001]; 0.006 mM for 1-oleoyl-2-acetyl-sn-glycerol (plasma isozyme, pH 7.5, 22°C) [Min 2001]; 0.011 mM for 1,2-didecanoyl-sn-glycerol (plasma isozyme, pH 7.5, 22°C) [Min 2001]; 0.047 mM for dioctanoyl-phosphocholine (plasma isozyme, pH 7.5, 22°C) [Min 2001]; 0.055 mM for octyl acetate (plasma isozyme, pH 7.5, 22°C) [Min 2001]
KM in Homo sapiens: 0.086 mM for 1-decanoyl-rac-glycerol (plasma isozyme, pH 7.5, 22°C) [Min 2001]; 0.136 mM for tributyryl-glycerol (plasma isozyme, pH 7.5, 22°C) [Min 2001]; 1.4 mM for 1-octanoyl-rac-glycerol (plasma isozyme, pH 7.5, 22°C) [Min 2001]; 4.7 mM for dibutanoyl-phosphocholine (plasma isozyme, pH 7.5, 22°C) [Min 2001]; 63 mM for butyl acetate (plasma isozyme, pH 7.5, 22°C) [Min 2001]; 131 mM for triacetylglycerol (plasma isozyme, pH 7.5, 22°C) [Min 2001]; 143 mM for methyl butyrate (plasma isozyme, pH 7.5, 22°C) [Min 2001]; 0.012-0.0137 mM for 2-acetyl-1-alkyl-sn-glycero-3-phosphocholine [Karasawa 2003]; 0.0000045 mM for F2-isoprostane-phosphocholine (purified recombinant plasma enzyme, 37°C) [Stafforini 2006]; 0.000057 mM for F2-isoprostane-phosphocholine (purified recombinant PAF-acetylhydrolase, 37°C) [Stafforini 2006]; 0.0052 mM for 1-O-alkyl-2-acetyl-sn-glycero-3-phosphocholine (purified recombinant plasma enzyme, 37°C) [Stafforini 2006]; 0.0135 mM for 1-O-alkyl-2-acetyl-sn-glycero-3-phosphocholine (purified recombinant PAF-acetylhydrolase, 37°C) [Stafforini 2006]; 0.0193 mM for 1-palmitoyl-2-(5-oxovaleroyl)-sn-glycero-3-phosphocholine (purified recombinant plasma enzyme, 37°C) [Stafforini 2006]; 0.0431 mM for 1-palmitoyl-2-(5-oxovaleroyl)-sn-glycero-3-phosphocholine (purified recombinant PAF-acetylhydrolase, 37°C) [Stafforini 2006]; Michaelis-Menten kinetics [Zhou 2011]; 2.1 mM for platelet activating factor (native enzyme, pH 7.2, 37°C) [Zhou 2011]
kcat in Homo sapiens: 0.25 s-1 for 1-oleoyl-2-acetyl-sn-glycerol (isozyme Ib, (alpha2)2 subunit, pH 7.5, 22°C) [Min 2001]; 0.28 s-1 for octyl acetate (plasma isozyme, pH 7.5, 22°C) [Min 2001]; 0.34 s-1 for 2-acetyl-1-hexadecyl-sn-glycero-3-phosphocholine (isozyme Ib, (alpha1)2 subunit, pH 7.5, 22°C) [Min 2001]; 0.68 s-1 for 2-acetyl-1-octadecyl-sn-glycero-3-phosphocholine (isozyme Ib, (alpha2)2 subunit, pH 7.5, 22°C) [Min 2001]; 0.69 s-1 for octyl acetate (isozyme Ib, (alpha1)2 subunit, pH 7.5, 22°C) [Min 2001]; 1.1 s-1 for 1-acetyl-2-hexadecyl-sn-glycero-3-phosphocholine (isozyme Ib, (alpha2)2 subunit, pH 7.5, 22°C) [Min 2001]; 1.7 s-1 for triacetylglycerol (isozyme Ib, (alpha1)2 subunit, pH 7.5, 22°C) [Min 2001]; 1.9 s-1 for octyl acetate (isozyme Ib, (alpha2)2 subunit, pH 7.5, 22°C) [Min 2001]; 3 s-1 for 1-oleoyl-2-acetyl-sn-glycerol (plasma isozyme, pH 7.5, 22°C) [Min 2001]; 3.2 s-1 for 2-acetyl-1-hexadecyl-sn-glycero-3-phosphocholine (isozyme Ib, (alpha2)2 subunit, pH 7.5, 22°C) [Min 2001]; 4.8 s-1 for 2-acetyl-1-octadecyl-sn-glycero-3-phosphocholine (plasma isozyme, pH 7.5, 22°C) [Min 2001]; 6.08 s-1 for octyl acetate (isozyme Ib, (alpha1)2 subunit, pH 7.5, 22°C) [Min 2001]; 6.08 s-1 for 2-acetyl-1-octadecyl-sn-glycero-3-phosphocholine (isozyme Ib, (alpha2)2 subunit, pH 7.5, 22°C) [Min 2001]; 8.1 s-1 for 1-acetyl-2-hexadecyl-sn-glycero-3-phosphocholine (plasma isozyme, pH 7.5, 22°C) [Min 2001]; 16.5 s-1 for triacetylglycerol (plasma isozyme, pH 7.5, 22°C) [Min 2001]; 24.6 s-1 for 2-acetyl-1-hexadecyl-sn-glycero-3-phosphocholine (plasma isozyme, pH 7.5, 22°C) [Min 2001]; 37 s-1 for triacetylglycerol (isozyme Ib, (alpha2)2 subunit, pH 7.5, 22°C) [Min 2001]
Specific activity in Homo sapiens: 0.805 µmol/min/mg (purified from erythrocytes) [Stafforini 1993]; 9.46 µmol/min/mg (plasma enzyme) [Stafforini 1987]; 0.015 µmol/min/mg (transacetylase activity) [Tsoukatos 2001]; 0.022 µmol/min/mg (acetylhydrolase activity) [Tsoukatos 2001]; 0.000008 µmol/min/mg (cytosolic fraction, nonpregnant uterus) [Yasuda 2001]; 0.000073 µmol/min/mg (cytosolic fraction, pregnant uterine myometrium) [Yasuda 2001]; 0.000221 µmol/min/mg (cytosolic fraction, myoma) [Yasuda 2001]; activity of free, LDL-, and HDL-associated enzyme in healthy and diabetic persons [Serban 2002]; 4.2 µmol/min/mg (purifed enzyme using 1-O-alkyl-2-acetyl-sn-glycero-3-phosphocholine as substrate) [Stafforini 2006]; without inhibitor SB-677116, 24.64 nmol/min per ml, 0.3 microM SB-677116 added, 2.05 nmol/min per ml, 3.0 microM SB-677116 added, 0.63 nmol/min per ml [Rosenson 2008]; 0.00123 µmol/min/mg [Gardner 2008]; 0.0000001 µmol/min/mg (acetylhydrolase activity mg tissue, mammary artery, plus Pefablok) [Tsoukatos 2008]; 0.0000003 µmol/min/mg (acetylhydrolase activity mg tissue, aorta, plus Pefablok) [Tsoukatos 2008]; 0.0000014 µmol/min/mg (acetylhydrolase activity mg tissue, mammary artery) [Tsoukatos 2008]; 0.0000028 µmol/min/mg (acetylhydrolase activity mg tissue, aorta) [Tsoukatos 2008]
Function in Homo sapiens: higher expression of mouse compared with human PAF-AH is not due to variations in catalytic efficiency. A region located at the N-terminal end of PAF-AH regulates expression levels, the degree of hydrophobicity and polarity of the N-terminal region correlates with the level of PAF-AH expression [Gardner 2010]; physiological function (HpPAF-AH is a calcium-independent phospholipase that catalyzes the hydrolysis of ester bond at the sn-2 position of phospholipid substrates) [Pande 2011]; physiological function (type I platelet-activating factor acetylhydrolase is a phospholipase A2 with selectivity for acetyl residues of PAF, and acts as aspirin acetylhydrolase. The intracellular erythrocyte PAF acetylhydrolase 1 inactivates aspirin in blood, and is the major aspirin hydrolase of human blood) [Zhou 2011]
Expression in Homo sapiens: no effect by lyso-PAF on PAF-AH expression [Howard 2011]; up-regulated (lipopolysaccharide and PAF strongly upregulate PAF-AH expression, the stimulation is susceptible to partial inhibition by p38 MAPK inhibitor SB-2033580 and PAF receptor antagonists WEB 2170 and BN50739, inhibition of the ERK1/2 portion of the MAPK pathway with PD98059 consistently increases PAF-AH expression relative to administration of lipopolysaccharide alone, overview. PAF-induced up-regulation of PAF-AH levels is solely mediated via the PAF receptor and is p38 MAPK-independent, lipopolysaccharide induce expression of the PAF receptor by 6-8fold) [Howard 2011]
Localisation in Homo sapiens: extracellular [Triggiani 1997, Moon 2003, Eisaf 2003, Stafforini 2006, Pande 2011]; extracellular (secretion, plasma) [Tsoukatos 2001]; membrane (bound, plasma isozyme) [Min 2001]; cytosol (erythrocyte isozyme) [Tjoelker 2000]; extracellular (plasma enzyme type, secretion, physiological functions, overview) [Tjoelker 2000]; intracellular (4 isozymes, i.e. isozyme Ia, Ib, II, and the erythrocyte form, physiological functions, overview) [Tjoelker 2000]; cytosol (at least 2 isozymes I and II) [Yasuda 2001]; extracellular (plasma) [Caslake 2003]; cytosol [Marques 2002, Papavasiliou 2005]; intracellular [Marques 2002, Stafforini 2006, Chen 2007, Gardner 2010, Zhou 2011]; membrane [Marques 2002]; treatment of epidermal cells with tert-butyl-hydroperoxide or ultraviolet B radiation results in isozyme II translocation from the cytosol to membranes [Marques 2002]; extracellular (plasma isozyme) [Karasawa 2003]; intracellular (isozymes Ib and II) [Karasawa 2003]; extracellular (most circulating protein is bound to low-density lipoprotein, the rest is bound to high-density lipoprotein) [Ishihara 2004]; expressed in and secreted by macrophages and monocytes [Ishihara 2004]; membrane (membrane associated) [Papavasiliou 2005]; cytosol (the majority of the enzyme activity (75.1% of total) is found in the cytosol, whereas 24.9% is associated with the membranes) [Mitsios 2006]; extracellular (secreted enzyme) [Gardner 2010]; membrane (membrane binding of HpPAF-AH increases the activity of enzyme, by interfacial activation. The lipid composition of membrane vesicles, by changing the physicochemical properties, differentially modulates the binding, partial membrane penetration and the activity of the enzyme, detailed overview) [Pande 2011]
Source tissue in Homo sapiens: erythrocyte [Stafforini 1993, Papavasiliou 2005]; prostate fluid [Jarvi 1993]; seminal plasma [Jarvi 1993]; seminal vesicle (fluid) [Jarvi 1993]; serum [Jarvi 1993]; vas deferens [Jarvi 1993]; plasma associated with LDL and HDL [Yamada 1994]; plasma (associated with LDL and VHDL-1) [Tselepis 1995]; plasma [Tjoelker 1995, Tew 1998, Stafforini 1987, Tsoukatos 2001, Caslake 2003, Gardner 2010, Pande 2011]; bronchoalveolar lavage [Triggiani 1997]; cerebrospinal fluid (isozyme II, of children with meningitis) [Moon 2003]; macrophage (secretion) [Eisaf 2003]; plasma (plasma isozyme) [Eisaf 2003, Karasawa 2003]; plasma (plasma isozyme pPAF-AH, and isozyme Ib) [Min 2001]; brain [Tjoelker 2000]; erythrocyte (erythrocyte isozyme) [Tjoelker 2000]; Hep-G2 cell [Tjoelker 2000]; HL-60 cell [Tjoelker 2000]; liver [Tjoelker 2000]; macrophage (decidual and monocyte-derived) [Tjoelker 2000]; plasma (plasma isozyme, two third or more of the enzymatic activity is associated with low-density lipoprotein LDL, involving Trp115, Leu116, and Tyr205, the remainder is associated with high-density lipoprotein HDL) [Tjoelker 2000]; brain (fetal) [Yasuda 2001]; kidney [Yasuda 2001]; myoma cell (at least 2 isozymes I and II, increased amount of isozyme I beta-subunit) [Yasuda 2001]; myometrium (at least 2 isozymes I and II) [Yasuda 2001]; uterus (isozyme I activity is lower in pregnant uterus compared to the nonpregnant one) [Yasuda 2001]; KS-IMM cell (Kaposi's sarcoma cell line, implanted into SCID mice which then show reduced vascularization and growth) [Biancone 2003]; artery wall [Caslake 2003]; macrophage (increased enzyme expression in artheriosclerosis) [Caslake 2003]; wide tissue distribution [Caslake 2003]; blood [Al-Darmaki 2003, Papavasiliou 2005, Schmidt 2008, Rosenson 2008, Brilakis 2008, Gardner 2008]; dendritic cell (monocyte-derived cells show very low enzyme expression) [Al-Darmaki 2003]; leukocyte [Al-Darmaki 2003, Scott 2007]; macrophage [Al-Darmaki 2003, Karabina 2006, Lerman 2008, Anderson 2008, Schmidt 2008, Rosenson 2008, Lavi 2008]; monocyte (enzyme activity increases during differentiation, only monocyte-derived dendritic cells show highly reduced enzyme expression) [Al-Darmaki 2003]; epidermis [Marques 2002]; keratinocyte (epidermal, isozyme II, lower amount compared to sebaceous gland) [Marques 2002]; sebaceous gland (isozyme II, high amount) [Marques 2002]; skin (isozyme II) [Marques 2002]; blood (increased level in subjects with chronic cholestasis) [Karasawa 2003]

References:
[Stafforini 1993] Stafforini, D.M.; Rollins, E.N.; Prescott, S.M.; McIntyre, T.M. The platelet-activating factor acetylhydrolase from human erythrocytes. Purification and properties (1993), J. Biol. Chem., 268, 3857-3865.
[Jarvi 1993] Jarvi, K.; Langlais, J.; Gagnon, C.; Roberts, K.D. Platelet-activating factor acetylhydrolase in the male reproductive tract: origin and properties (1993), Int. J. Androl., 16, 121-127.
[Yamada 1994] Yamada, Y.; Stafforini, D.M.; Imaizumi, T.A.; Zimmermann, G.A.; McIntyre, T.M.; Prescott, S.M. Characterization of the platelet-activating factor acetylhydrolase from human plasma by heterologous expression in Xenopus laevis oocytes (1994), Proc. Natl. Acad. Sci. USA, 91, 10320-10324.
[Tselepis 1995] Tselepis, A.D.; Dentan, C.; Karabina, S.A.P.; Chapman, M.J.; Ninio, E. PAF-degrading acetylhydrolase is preferentially associated with dense LDL and VHDL-1 in human plasma. Catalytic characteristics and relation to the monocyte-derived enzyme (1995), Arterioscler. Thromb. Vasc. Biol., 15, 1764-1773.
[Tjoelker 1995] Tjoelker, L.W.; Wilder, C.; Eberhardt, C.; Stafforini, D.M.; Dietsch, G.; Schimpf, B.; Hooper, S.; Le Tong, H.; Cousens, L.S.; Zimmerman, G.A.; Yamada, Y.; McIntyre, T.M.; Prescott, S.M.; Gray, P.W. Anti-inflammatory properties of a platelet-activating factor acetylhydrolase [see comments (1995), Nature, 374, 549-553.
[Triggiani 1997] Triggiani, M.; De Marino, V.; Sofia, M.; Faraone, S.; Ambrosio, G.; Carratu, L.; Marone, G. Characterization of platelet-activating factor acetylhydrolase in human bronchoalveolar lavage (1997), Am. J. Respir. Crit. Care Med., 156, 94-100.
[Tew 1998] Tew, D.G.; Boyd, H.F.; Ashman, S.A.; Theobald, C.; Leach, C.A. Mechanism of inhibition of LDL phospholipase A2 by monocyclic-beta-lactams. Burst kinetics and the effect of stereochemistry (1998), Biochemistry, 1998, 10087-10093.
[Stafforini 1987] Stafforini, D.M.; Prescott, S.M.; McIntyre, T.M. Human plasma platelet-activating factor acetylhydrolase. Purification and properties (1987), J. Biol. Chem., 262, 4223-4230.
[Moon 2003] Moon, T.C.; Kim, M.S.; Lee, S.J.; Lee, T.Y.; Kwon, S.H.; Baek, S.H.; Chang, H.W. Detection and characterization of 45 kDa platelet activating factor acetylhydrolase in cerebrospinal fluid of children with meningitis (2003), Arch. Pharm. Res., 26, 554-558.
[Tsoukatos 2001] Tsoukatos, D.C.; Liapikos, T.A.; Tselepis, A.D.; Chapman, M.J.; Ninio, E. Platelet-activating factor acetylhydrolase and transacetylase activities in human plasma low-density lipoprotein (2001), Biochem. J., 357, 457-464.
[Eisaf 2003] Eisaf, M.; Tselepis, A.D. Effect of hypolipidemic drugs on lipoprotein-associated platelet activating factor acetylhydrolase. Implication for atherosclerosis (2003), Biochem. Pharmacol., 66, 2069-2073.
[Min 2001] Min, J.H.; Wilder, C.; Aoki, J.; Arai, H.; Inoue, K.; Paul, L.; Gelb, M.H. Platelet-activating factor acetylhydrolases: broad substrate specificity and lipoprotein binding does not modulate the catalytic properties of the plasma enzyme (2001), Biochemistry, 40, 4539-4549.
[Tjoelker 2000] Tjoelker, L.W.; Stafforini, D.M. Platelet-activating factor acetylhydrolases in health and disease (2000), Biochim. Biophys. Acta, 1488, 102-123.
[Yasuda 2001] Yasuda, K.; Okumura, T.; Okada, H.; Nakajima, T.; Aoki, J.; Arai, H.; Inoue, K.; Nishizawa, M.; Ito, S.; Kanzaki, H. Platelet-activating factor acetylhydrolase isoforms I and II in human uterus. Comparisons with pregnant uterus and myoma (2001), Biol. Reprod., 64, 339-344.
[Biancone 2003] Biancone, L.; Cantaluppi, V.; Del Sorbo, L.; Russo, S.; Tjoelker, L.W.; Camussi, G. Platelet-activating factor inactivation by local expression of platelet-activating factor acetyl-hydrolase modifies tumor vascularization and growth (2003), Clin. Cancer Res., 9, 4214-4220.
[Caslake 2003] Caslake, M.J.; Packard, C.J. Lipoprotein-associated phospholipase A2 (platelet-activating factor acetylhydrolase) and cardiovascular disease (2003), Curr. Opin. Lipidol., 14, 347-352.
[Serban 2002] Serban, M.; Tanaseanu, C.; Kosaka, T.; Vidulescu, C.; Stoian, I.; Marta, D.S.; Tanaseanu, S.; Moldoveanu, E. Significance of platelet-activating factor acetylhydrolase in patients with non-insulin-dependent (type 2) diabetes mellitus (2002), J. Cell. Mol. Med., 6, 643-647.
[Al-Darmaki 2003] Al-Darmaki, S.; Schenkein, H.A.; Tew, J.G.; Barbour, S.E. Differential expression of platelet-activating factor acetylhydrolase in macrophages and monocyte-derived dendritic cells (2003), J. Immunol., 170, 167-173.
[Marques 2002] Marques, M.; Pei, Y.; Southall, M.D.; Johnston, J.M.; Arai, H.; Aoki, J.; Inoue, T.; Seltmann, H.; Zouboulis, C.C.; Travers, J.B. Identification of platelet-activating factor acetylhydrolase II in human skin (2002), J. Invest. Dermatol., 119, 913-919.
[Tsimihodimos 2002] Tsimihodimos, V.; Karabina, S.A.; Tambaki, A.P.; Bairaktari, E.; Miltiadous, G.; Goudevenos, J.A.; Cariolou, M.A.; Chapman, M.J.; Tselepis, A.D.; Elisaf, M. Altered distribution of platelet-activating factor-acetylhydrolase activity between LDL and HDL as a function of the severity of hypercholesterolemia (2002), J. Lipid Res., 43, 256-263.
[Karasawa 2003] Karasawa, K.; Harada, A.; Satoh, N.; Inoue, K.; Setaka, M. Plasma platelet activating factor-acetylhydrolase (PAF-AH) (2003), Prog. Lipid Res., 42, 93-114.
[Sumita 2004] Sumita, C.; Maeda, M.; Fujio, Y.; Kim, J.; Fujitsu, J.; Kasayama, S.; Yamamoto, I.; Azuma, J. Pioglitazone induces plasma platelet activating factor-acetylhydrolase and inhibits platelet activating factor-mediated cytoskeletal reorganization in macrophage (2004), Biochim. Biophys. Acta, 1673, 115-121.
[Stafforini 2006] Stafforini, D.M.; Sheller, J.R.; Blackwell, T.S.; Sapirstein, A.; Yull, F.E.; McIntyre, T.M.; Bonventre, J.V.; Prescott, S.M.; Roberts, L.J.2nd. Release of free F2-isoprostanes from esterified phospholipids is catalyzed by intracellular and plasma platelet-activating factor acetylhydrolases (2006), J. Biol. Chem., 281, 4616-4623.
[Ishihara 2004] Ishihara, M.; Iwasaki, T.; Nagano, M.; Ishii, J.; Takano, M.; Kujiraoka, T.; Tsuji, M.; Hattori, H.; Emi, M. Functional impairment of two novel mutations detected in lipoprotein-associated phospholipase A2 (Lp-PLA2) deficiency patients (2004), J. Hum. Genet., 49, 302-307.
[Vinson 2005] Vinson, S.M.; Rickard, A.; Ryerse, J.S.; McHowat, J. Neutrophil adherence to bladder microvascular endothelial cells following platelet-activating factor acetylhydrolase inhibition (2005), J. Pharmacol. Exp. Ther., 314, 1241-1247.
[Papavasiliou 2005] Papavasiliou, E.C.; Gouva, C.; Siamopoulos, K.C.; Tselepis, A.D. Erythrocyte PAF-acetylhydrolase activity in various stages of chronic kidney disease: effect of long-term therapy with erythropoietin (2005), Kidney Int., 68, 246-255.
[Rizos 2005] Rizos, E.; Tambaki, A.P.; Gazi, I.; Tselepis, A.D.; Elisaf, M. Lipoprotein-associated PAF-acetylhydrolase activity in subjects with the metabolic syndrome (2005), Prostaglandins Leukot. Essent. Fatty Acids, 72, 203-209.
[Quistad 2005] Quistad, G.B.; Fisher, K.J.; Owen, S.C.; Klintenberg, R.; Casida, J.E. Platelet-activating factor acetylhydrolase: selective inhibition by potent n-alkyl methylphosphonofluoridates (2005), Toxicol. Appl. Pharmacol., 205, 149-156.
[Mitsios 2006] Mitsios, J.V.; Vini, M.P.; Stengel, D.; Ninio, E.; Tselepis, A.D. Human platelets secrete the plasma type of platelet-activating factor acetylhydrolase primarily associated with microparticles (2006), Arterioscler. Thromb. Vasc. Biol., 26, 1907-1913.
[Karabina 2006] Karabina, S.; Ninio, E. Plasma PAF-acetylhydrolase: An unfulfilled promise? (2006), Biochim. Biophys. Acta, 1761, 1351-1358.
[Seo 2006] Seo, H.S.; Kim, J.H.; Nahm, M.H. Platelet-activating factor-acetylhydrolase can monodeacylate and inactivate lipoteichoic acid (2006), Clin. Vaccine Immunol., 13, 452-458.
[Davis 2007] Davis, B.; Koster, G.; Douet, L.J.; Scigelova, M.; Woffendin, G.; Ward, J.M.; Smith, A.; Humphres, J.; Burnand, K.G.; Macphee, C.H.; Postle, A.D. Electrospray ionization mass spectrometry identifies substrates and products of lipoprotein-associated phospholipase A2 in oxidized human low density lipoprotein (2007), J. Biol. Chem., 283, 6428-6437.
[Chen 2007] Chen, J.; Yang, L.; Foulks, J.M.; Weyrich, A.S.; Marathe, G.K.; McIntyre, T.M. Intracellular PAF catabolism by PAF acetylhydrolase counteracts continual PAF synthesis (2007), J. Lipid Res., 48, 2365-2376.
[Scott 2007] Scott, B.T.; Olson, N.; Long, G.L.; Bovill, E.G. Novel isoforms of intracellular platelet activating factor acetylhydrolase (PAFAH1b2) in human testis; encoded by alternatively spliced mRNAs (2007), Prostaglandins Other Lipid Mediat., 85, 69-80.
[Lerman 2008] Lerman, A.; McConnell, J.P. Lipoprotein-associated phospholipase A2: a risk marker or a risk factor? (2008), Am. J. Cardiol., 101, 11F-22F.
[Anderson 2008] Anderson, J.L. Lipoprotein-associated phospholipase A2: an independent predictor of coronary artery disease events in primary and secondary prevention (2008), Am. J. Cardiol., 101, 23F-33F.
[Schmidt 2008] Schmidt, E.B.; Koenig, W.; Khuseyinova, N.; Christensen, J.H. Lipoprotein-associated phospholipase A2 concentrations in plasma are associated with the extent of coronary artery disease and correlate to adipose tissue levels of marine n-3 fatty acids (2008), Atherosclerosis, 196, 420-424.
[Rosenson 2008] Rosenson, R.S.; Vracar-Grabar, M.; Helenowski, I. Lipoprotein associated phospholipase A2 inhibition reduces generation of oxidized fatty acids: Lp-LPA2 reduces oxidized fatty acids (2008), Cardiovasc. Drugs Ther., 22, 55-58.
[Stafforini 2009] Stafforini, D.M. Biology of platelet-activating factor acetylhydrolase (PAF-AH, lipoprotein associated phospholipase A2) (2009), Cardiovasc. Drugs Ther., 23, 73-83.
[Brilakis 2008] Brilakis, E.S.; Khera, A.; Saeed, B.; Banerjee, S.; McGuire, D.K.; Murphy, S.A.; de Lemos, J.A. Association of lipoprotein-associated phospholipase A2 mass and activity with coronary and aortic atherosclerosis: findings from the Dallas Heart Study (2008), Clin. Chem., 54, 1975-1981.
[Lavi 2008] Lavi, S.; Herrmann, J.; Lavi, R.; McConnell, J.P.; Lerman, L.O.; Lerman, A. Role of lipoprotein-associated phospholipase A2 in atherosclerosis (2008), Curr. Atheroscler. Rep., 10, 230-235.
[Gardner 2008] Gardner, A.A.; Reichert, E.C.; Topham, M.K.; Stafforini, D.M. Identification of a domain that mediates association of platelet-activating factor acetylhydrolase with high density lipoprotein (2008), J. Biol. Chem., 283, 17099-17106.
[Samanta 2008] Samanta, U.; Bahnson, B.J. Crystal structure of human plasma platelet-activating factor acetylhydrolase: structural implication to lipoprotein binding and catalysis (2008), J. Biol. Chem., 283, 31617-31624.
[Tsoukatos 2008] Tsoukatos, D.C.; Brocheriou, I.; Moussis, V.; Panopoulou, C.P.; Christofidou, E.D.; Koussissis, S.; Sismanidis, S.; Ninio, E.; Siminelakis, S. Platelet-activating factor acetylhydrolase and transacetylase activities in human aorta and mammary artery (2008), J. Lipid Res., 49, 2240-2249.
[Gomes 2008] Gomes, M.d.e..B.; Cobas, R.A.; Nunes, E.; Nery, M.; Castro-Faria-Neto, H.C.; Tibirica, E. Serum platelet-activating factor acetylhydrolase activity: a novel potential inflammatory marker in type 1 diabetes (2008), Prostaglandins Other Lipid Mediat., 87, 42-46.
[Gardner 2010] Gardner, A.A.; Reichert, E.C.; Alexander, T.S.; Topham, M.K.; Stafforini, D.M. Novel mechanism for regulation of plasma platelet-activating factor acetylhydrolase expression in mammalian cells (2010), Biochem. J., 428, 269-279.
[Pande 2011] Pande, A.H.; Tillu, V.A. Membrane lipid composition differentially modulates the function of human plasma platelet activating factor-acetylhydrolase (2011), Biochim. Biophys. Acta, 1811, 46-56.
[Howard 2011] Howard, K.M.; Abdel-Al, M.; Ditmyer, M.; Patel, N. Lipopolysaccharide and platelet-activating factor stimulate expression of platelet-activating factor acetylhydrolase via distinct signaling pathways (2011), Inflamm. Res., 60, 735-744.
[Zhou 2011] Zhou, G.; Marathe, G.K.; Willard, B.; McIntyre, T.M. Intracellular erythrocyte PAF acetylhydrolase 1 inactivates aspirin in blood (2011), J. Biol. Chem., 286, 34820-34829.